HMGCLL1, 3-hydroxymethyl-3-methylglutaryl-CoA lyase-like 1 (Macaca mulatta)
============================================================

Lipid-related gene in the LIPID MAPS Proteome Database (LMP014215). Gene ID 714982. UniProt F7CVD5.

Alternate names: 3-hydroxymethyl-3-methylglutaryl-CoA lyase-like 1;
Map Location: chromosome:4
KEGG pathways: Butanoate metabolism; Leucine degradation, leucine => acetoacetate + acetyl-CoA; Metabolic pathways; Peroxisome; Synthesis and degradation of ketone bodies; Valine, leucine and isoleucine degradation
GO function: catalytic activity (IEA)
GO process: ketone body biosynthetic process (IEA)
GO component: cytosol (IEA); endoplasmic reticulum (IEA); membrane (IEA); perinuclear region of cytoplasm (IEA)
Domains: Aldolase-type TIM barrel; Pyruvate carboxyltransferase